Organisms with evidence: Desulfitobacterium hafniense Y51
Source: MetaCyc
The source copy stores no step order; order and directions below are inferred from shared metabolites.

Reactions in order:
1. a [methyl-Co(III) glycine betaine-specific corrinoid protein] + coenzyme M => methyl-CoM + a [Co(I) glycine betaine-specific corrinoid protein] + H+ (EC 2.1.1.377)
   enzyme: methylated [glycine betaine-specific corrinoid protein]:coenzyme M methyltransferase, encoded by mtaA
   follows step 2
2. glycine betaine + a [Co(I) glycine betaine-specific corrinoid protein] + H+ => a [methyl-Co(III) glycine betaine-specific corrinoid protein] + N,N-dimethylglycine (EC 2.1.1.376)
   enzyme: glycine betaine methyltransferase [Desulfitobacterium hafniense], encoded by DSY3156
   enzyme: glycine betaine methyltransferase, encoded by mtgB

Genes (3): mtaA, DSY3156, mtgB

Pathway name: methanogenesis from glycine betaine

Identifier: PWY-8107
Pathway class: Methanogenesis
Expected taxonomic range: Euryarchaeota
